Relations of Homo sapiens ASB13 in Comparative Toxicogenomics Database, through Pathway Commons
This database curates links between chemicals and genes. Its gene-to-gene pairs are inferred by rule, often only because both genes are linked to the same chemical, so the cited papers may not show a direct effect.

ASB13 has its expression controlled by ESR2 [PMID 19059307, 20404318].
ASB13 is affected by 17beta-estradiol [PMID 20404318, 31614463]; Aflatoxin B2 alpha [PMID 30157460]; Copper [PMID 20971185]; N(alpha)-methyl-L-tryptophan [PMID 31054353]; Resveratrol [PMID 23557933]; aflatoxin B1 [PMID 19770486, 22100608, 27153756]; benzo[a]pyrene [PMID 32234424]; bilirubin IXalpha [PMID 20196124]; bisphenol A [PMID 29275510]; carbamazepine [PMID 25979313]; cisplatin [PMID 27392435]; cyclosporin A [PMID 19770486, 20106945, 25562108]; ethyl methanesulfonate [PMID 23649840]; formaldehyde [PMID 20655997]; iron dichloride [PMID 35984750]; methyl methanesulfonate [PMID 23649840]; paracetamol [PMID 29067470, 33387578]; raloxifene hydrochloride [PMID 19059307]; sodium arsenite [PMID 34032870]; tamoxifen [PMID 19059307]; testosterone enanthate [PMID 17440010]; triclosan [PMID 30510588].